MNXR183887: reaction in the MetaNetX namespace

Reaction: H(+) + 5-(4-hydroxy-3-methoxyphenyl)-4-(hydroxymethyl)oxolane-3-carboxylate = 4-(4-hydroxy-3-methoxyphenyl)-tetrahydro-3H-furo[3,4-c]furan-1-one + H2O
Mass and charge balanced.
EC numbers: 3.1.1

The same reaction in each source database:
- MetaCyc RXN-19413: 4-(4-hydroxy-3-methoxyphenyl)-tetrahydro-3H-furo[3,4-c]furan-1-one + H2O => 5-(4-hydroxy-3-methoxyphenyl)-4-(hydroxymethyl)oxolane-3-carboxylate + H+
- ModelSEED rxn41161: H2O + 4-(4-hydroxy-3-methoxyphenyl)-tetrahydro-3H-furo[3,4-c]furan-1-one = H+ + 5-(4-hydroxy-3-methoxyphenyl)-4-(hydroxymethyl)oxolane-3-carboxylate
